# XIAP
Organism: Homo sapiens
Identifier: P98170
Protein name: E3 ubiquitin-protein ligase XIAP

Regulation collected from pathway and interaction resources:
- DIABLO (Diablo IAP-binding mitochondrial protein) inhibits (majority of sources) or activates XIAP [BioGRID, CA1, Cui2007, DIP, DOMINO, HINT, HPRD, InnateDB, IntAct, Lit-BM-17, Macrophage, SIGNOR, SPIKE, Wang; PMID 12511567, 15178455, 17724022, 22465666, 31699976, 32447208, 10929712, 11140638, 19667203, 11140637, 11157976, 11242052, 11257230, 11257231, 11604410, 11606597, 11801603, 11927604, 12181739, 12525502, 12660240, 12865429, 14512414, 14523016, 15078891, 15200957, 15300255, 16282325, 17179183, 17686459, 21185211, 23251006, 25801170, 27927753, 33961781, 34247143, 36243803, 12121969, 15749826, 11602612, 12218061, 15280366, 15507451, 15541727, 15650747, 15781261, 19506082, 20957035, 23818254, 25246529, 27476169, 10972280, 11801595, 10929711, 11583623, 16189514]
- CASP3 (Caspase-3) inhibits XIAP [BioGRID, Cui2007, DOMINO, HINT, HPRD, InnateDB, IntAct, Lit-BM-17, SPIKE, Wang; PMID 11927604, 12624662, 16543147, 11257232, 9525868, 11157976, 11230124, 11257230, 11359776, 11447297, 12181739, 12529384, 15014070, 15200957, 15507451, 15650747, 17069460, 18723680, 19273858, 19559631, 23979166, 27927753, 33961781, 9230442, 9384571, 9545235, 12874265, 25241761, 16869888, 17291493, 18521960, 19698783, 22072751, 22815893, 23074197, 26186194, 15725726, 16189514]
- HTRA2 (Serine protease HTRA2, mitochondrial) inhibits XIAP [ACSN, BioGRID, Cui2007, HINT, HPRD, InnateDB, IntAct, Lit-BM-17, Macrophage, SIGNOR, SPIKE, Wang; PMID 11583623, 12815069, 12835328, 11803371, 29631059, 11602612, 11604410, 11606597, 11801603, 12865429, 15201285, 15300255, 17311912, 24698088, 28642151, 31470122, 36243803, 15200957, 15781261, 17906618, 16713569]
- PRKCE (Protein kinase C epsilon type) acts on XIAP [PhosphoSite; PMID 14645242, 23749209, 26314849, 30867140, 31493422, 31842909, 32050753]
- SEPTIN4 (Septin-4) inhibits XIAP [BioGRID, Cui2007, HINT, InnateDB, SIGNOR, Wang; PMID 21869827, 28224479, 15029247, 21185211, 22185822, 29020630]
- XAF1 (XIAP-associated factor 1) inhibits XIAP [BioGRID, Cui2007, HINT, HPRD, InnateDB, Lit-BM-17, SIGNOR, SPIKE, Wang; PMID 22811387, 11175744, 17613533, 23323858, 12766484]
- AKT1 (RAC-alpha serine/threonine-protein kinase) activates XIAP [ACSN, HPRD, HPRD-phos, Lit-BM-17, PhosphoPoint, PhosphoSite, SIGNOR, SPIKE, dbPTM, iPTMnet, phosphoELM; PMID 14645242, 23640046, 25241761, 17698078]
- BIRC5 (Baculoviral IAP repeat-containing protein 5) activates XIAP [Cui2007, HINT, HPRD, InnateDB, SIGNOR, Wang; PMID 15218035, 24083380, 17613533]
- RAF1 (RAF proto-oncogene serine/threonine-protein kinase) activates XIAP [InnateDB, Lit-BM-17, SIGNOR, Wang; PMID 16964381, 19011619, 25241761]
- TBK1 (Serine/threonine-protein kinase TBK1) acts on XIAP [BioGRID, HINT, PhosphoSite, SPIKE; PMID 16887178, 22072751, 17145710]
- MAP3K7 (Mitogen-activated protein kinase kinase kinase 7) acts on XIAP [HPRD, InnateDB, PhosphoPoint, Wang; PMID 12048196, 11865055]
- STRADB (STE20-related kinase adapter protein beta) activates XIAP [Cui2007, HPRD, InnateDB, Lit-BM-17, PhosphoPoint, SPIKE, Wang; PMID 12048196, 16189514]
- TGFBR1 (TGF-beta receptor type-1) acts on XIAP [HPRD, InnateDB, PhosphoPoint; PMID 11356828, 19531477]
- ACVR1B (Activin receptor type-1B) acts on XIAP [InnateDB, PhosphoPoint; PMID 11356828]
- ACVRL1 (Activin receptor type-1-like) acts on XIAP [HPRD, PhosphoPoint; PMID 11356828]
- AKT2 (RAC-beta serine/threonine-protein kinase) activates XIAP [ACSN, HPRD, HPRD-phos, InnateDB, PhosphoPoint, PhosphoSite, SIGNOR, iPTMnet, phosphoELM; PMID 14645242]
- AKT3 (RAC-gamma serine/threonine-protein kinase) activates XIAP [ACSN, Cui2007, Wang; PMID 14645242]
- BIRC6+RPS27A complex activates XIAP [SIGNOR; PMID 34199813]
- BIRC6+UBA52 complex activates XIAP [SIGNOR; PMID 34199813]
- BIRC6+UBB complex activates XIAP [SIGNOR; PMID 34199813]
- BIRC6+UBC complex activates XIAP [SIGNOR; PMID 34199813]
- CDK1 (Cyclin-dependent kinase 1) acts on XIAP [PhosphoSite, Sparser; PMID 27927753]
- EIF4G2 (Eukaryotic translation initiation factor 4 gamma 2) activates XIAP [SPIKE; PMID 11943866]
- GSK3B (Glycogen synthase kinase-3 beta) activates XIAP [PhosphoSite, SIGNOR; PMID 29678905]
- IKBKE (Inhibitor of nuclear factor kappa-B kinase subunit epsilon) acts on XIAP [PhosphoSite, iPTMnet; PMID 22072751]
- NFKB1 (Nuclear factor NF-kappa-B p105 subunit) activates XIAP [ACSN, Wang; PMID 17435549]
- RPS27A+UBE2A complex activates XIAP [SIGNOR; PMID 34199813]
- RPS27A+UBE2B complex activates XIAP [SIGNOR; PMID 34199813]
- RPS27A+UBE2C complex activates XIAP [SIGNOR; PMID 34199813]
- RPS27A+UBE2D1 complex activates XIAP [SIGNOR; PMID 34199813]
- RPS27A+UBE2D2 complex activates XIAP [SIGNOR; PMID 34199813]
- RPS27A+UBE2D3 complex activates XIAP [SIGNOR; PMID 34199813]
- RPS27A+UBE2D4 complex activates XIAP [SIGNOR; PMID 34199813]
- RPS27A+UBE2E1 complex activates XIAP [SIGNOR; PMID 34199813]
- RPS27A+UBE2E2 complex activates XIAP [SIGNOR; PMID 34199813]
- RPS27A+UBE2E3 complex activates XIAP [SIGNOR; PMID 34199813]
- RPS27A+UBE2G1 complex activates XIAP [SIGNOR; PMID 34199813]
- RPS27A+UBE2G2 complex activates XIAP [SIGNOR; PMID 34199813]
- RPS27A+UBE2H complex activates XIAP [SIGNOR; PMID 34199813]
- RPS27A+UBE2I complex activates XIAP [SIGNOR; PMID 34199813]
- RPS27A+UBE2J1 complex activates XIAP [SIGNOR; PMID 34199813]
- RPS27A+UBE2J2 complex activates XIAP [SIGNOR; PMID 34199813]
- RPS27A+UBE2K complex activates XIAP [SIGNOR; PMID 34199813]
- RPS27A+UBE2L3 complex activates XIAP [SIGNOR; PMID 34199813]
- RPS27A+UBE2L5 complex activates XIAP [SIGNOR; PMID 34199813]
- RPS27A+UBE2L6 complex activates XIAP [SIGNOR; PMID 34199813]
- RPS27A+UBE2M complex activates XIAP [SIGNOR; PMID 34199813]
- RPS27A+UBE2N complex activates XIAP [SIGNOR; PMID 34199813]
- RPS27A+UBE2NL complex activates XIAP [SIGNOR; PMID 34199813]
- RPS27A+UBE2Q1 complex activates XIAP [SIGNOR; PMID 34199813]
- RPS27A+UBE2Q2 complex activates XIAP [SIGNOR; PMID 34199813]
- RPS27A+UBE2R2 complex activates XIAP [SIGNOR; PMID 34199813]
- RPS27A+UBE2S complex activates XIAP [SIGNOR; PMID 34199813]
- RPS27A+UBE2T complex activates XIAP [SIGNOR; PMID 34199813]
- RPS27A+UBE2U complex activates XIAP [SIGNOR; PMID 34199813]
- RPS27A+UBE2V1 complex activates XIAP [SIGNOR; PMID 34199813]
- RPS27A+UBE2V2 complex activates XIAP [SIGNOR; PMID 34199813]
- RPS27A+UBE2W complex activates XIAP [SIGNOR; PMID 34199813]
- RPS27A+UBE2Z complex activates XIAP [SIGNOR; PMID 34199813]
- UBA52+UBE2A complex activates XIAP [SIGNOR; PMID 34199813]
- UBA52+UBE2B complex activates XIAP [SIGNOR; PMID 34199813]
- UBA52+UBE2C complex activates XIAP [SIGNOR; PMID 34199813]
- UBA52+UBE2D1 complex activates XIAP [SIGNOR; PMID 34199813]
- UBA52+UBE2D2 complex activates XIAP [SIGNOR; PMID 34199813]
- UBA52+UBE2D3 complex activates XIAP [SIGNOR; PMID 34199813]
- UBA52+UBE2D4 complex activates XIAP [SIGNOR; PMID 34199813]
- UBA52+UBE2E1 complex activates XIAP [SIGNOR; PMID 34199813]
- UBA52+UBE2E2 complex activates XIAP [SIGNOR; PMID 34199813]
- UBA52+UBE2E3 complex activates XIAP [SIGNOR; PMID 34199813]
- UBA52+UBE2G1 complex activates XIAP [SIGNOR; PMID 34199813]
- UBA52+UBE2G2 complex activates XIAP [SIGNOR; PMID 34199813]
- UBA52+UBE2H complex activates XIAP [SIGNOR; PMID 34199813]
- UBA52+UBE2I complex activates XIAP [SIGNOR; PMID 34199813]
- UBA52+UBE2J1 complex activates XIAP [SIGNOR; PMID 34199813]
- UBA52+UBE2J2 complex activates XIAP [SIGNOR; PMID 34199813]
- UBA52+UBE2K complex activates XIAP [SIGNOR; PMID 34199813]
- UBA52+UBE2L3 complex activates XIAP [SIGNOR; PMID 34199813]
- UBA52+UBE2L5 complex activates XIAP [SIGNOR; PMID 34199813]
- UBA52+UBE2L6 complex activates XIAP [SIGNOR; PMID 34199813]
- UBA52+UBE2M complex activates XIAP [SIGNOR; PMID 34199813]
- UBA52+UBE2N complex activates XIAP [SIGNOR; PMID 34199813]
- UBA52+UBE2NL complex activates XIAP [SIGNOR; PMID 34199813]
- UBA52+UBE2Q1 complex activates XIAP [SIGNOR; PMID 34199813]
- UBA52+UBE2Q2 complex activates XIAP [SIGNOR; PMID 34199813]
- UBA52+UBE2R2 complex activates XIAP [SIGNOR; PMID 34199813]
- UBA52+UBE2S complex activates XIAP [SIGNOR; PMID 34199813]
- UBA52+UBE2T complex activates XIAP [SIGNOR; PMID 34199813]
- UBA52+UBE2U complex activates XIAP [SIGNOR; PMID 34199813]
- UBA52+UBE2V1 complex activates XIAP [SIGNOR; PMID 34199813]
- UBA52+UBE2V2 complex activates XIAP [SIGNOR; PMID 34199813]
- UBA52+UBE2W complex activates XIAP [SIGNOR; PMID 34199813]
- UBA52+UBE2Z complex activates XIAP [SIGNOR; PMID 34199813]
- UBB+UBE2A complex activates XIAP [SIGNOR; PMID 34199813]
- UBB+UBE2B complex activates XIAP [SIGNOR; PMID 34199813]
- UBB+UBE2C complex activates XIAP [SIGNOR; PMID 34199813]
- UBB+UBE2D1 complex activates XIAP [SIGNOR; PMID 34199813]
- UBB+UBE2D2 complex activates XIAP [SIGNOR; PMID 34199813]
- UBB+UBE2D3 complex activates XIAP [SIGNOR; PMID 34199813]
- UBB+UBE2D4 complex activates XIAP [SIGNOR; PMID 34199813]
- UBB+UBE2E1 complex activates XIAP [SIGNOR; PMID 34199813]
- UBB+UBE2E2 complex activates XIAP [SIGNOR; PMID 34199813]
- UBB+UBE2E3 complex activates XIAP [SIGNOR; PMID 34199813]
- UBB+UBE2G1 complex activates XIAP [SIGNOR; PMID 34199813]
- UBB+UBE2G2 complex activates XIAP [SIGNOR; PMID 34199813]
- UBB+UBE2H complex activates XIAP [SIGNOR; PMID 34199813]
- UBB+UBE2I complex activates XIAP [SIGNOR; PMID 34199813]
- UBB+UBE2J1 complex activates XIAP [SIGNOR; PMID 34199813]
- UBB+UBE2J2 complex activates XIAP [SIGNOR; PMID 34199813]
- UBB+UBE2K complex activates XIAP [SIGNOR; PMID 34199813]
- UBB+UBE2L3 complex activates XIAP [SIGNOR; PMID 34199813]
- UBB+UBE2L5 complex activates XIAP [SIGNOR; PMID 34199813]
- UBB+UBE2L6 complex activates XIAP [SIGNOR; PMID 34199813]
- UBB+UBE2M complex activates XIAP [SIGNOR; PMID 34199813]
- UBB+UBE2N complex activates XIAP [SIGNOR; PMID 34199813]
- UBB+UBE2NL complex activates XIAP [SIGNOR; PMID 34199813]
- UBB+UBE2Q1 complex activates XIAP [SIGNOR; PMID 34199813]
- UBB+UBE2Q2 complex activates XIAP [SIGNOR; PMID 34199813]
- UBB+UBE2R2 complex activates XIAP [SIGNOR; PMID 34199813]
- UBB+UBE2S complex activates XIAP [SIGNOR; PMID 34199813]
- UBB+UBE2T complex activates XIAP [SIGNOR; PMID 34199813]
- UBB+UBE2U complex activates XIAP [SIGNOR; PMID 34199813]
- UBB+UBE2V1 complex activates XIAP [SIGNOR; PMID 34199813]
- UBB+UBE2V2 complex activates XIAP [SIGNOR; PMID 34199813]
- UBB+UBE2W complex activates XIAP [SIGNOR; PMID 34199813]
- UBB+UBE2Z complex activates XIAP [SIGNOR; PMID 34199813]
- UBC+UBE2A complex activates XIAP [SIGNOR; PMID 34199813]
- UBC+UBE2B complex activates XIAP [SIGNOR; PMID 34199813]
- UBC+UBE2C complex activates XIAP [SIGNOR; PMID 34199813]
- UBC+UBE2D1 complex activates XIAP [SIGNOR; PMID 34199813]
- UBC+UBE2D2 complex activates XIAP [SIGNOR; PMID 34199813]
- UBC+UBE2D3 complex activates XIAP [SIGNOR; PMID 34199813]
- UBC+UBE2D4 complex activates XIAP [SIGNOR; PMID 34199813]
- UBC+UBE2E1 complex activates XIAP [SIGNOR; PMID 34199813]
- UBC+UBE2E2 complex activates XIAP [SIGNOR; PMID 34199813]
- UBC+UBE2E3 complex activates XIAP [SIGNOR; PMID 34199813]
- UBC+UBE2G1 complex activates XIAP [SIGNOR; PMID 34199813]
- UBC+UBE2G2 complex activates XIAP [SIGNOR; PMID 34199813]
- UBC+UBE2H complex activates XIAP [SIGNOR; PMID 34199813]
- UBC+UBE2I complex activates XIAP [SIGNOR; PMID 34199813]
- UBC+UBE2J1 complex activates XIAP [SIGNOR; PMID 34199813]
- UBC+UBE2J2 complex activates XIAP [SIGNOR; PMID 34199813]
- UBC+UBE2K complex activates XIAP [SIGNOR; PMID 34199813]
- UBC+UBE2L3 complex activates XIAP [SIGNOR; PMID 34199813]
- UBC+UBE2L5 complex activates XIAP [SIGNOR; PMID 34199813]
- UBC+UBE2L6 complex activates XIAP [SIGNOR; PMID 34199813]
- UBC+UBE2M complex activates XIAP [SIGNOR; PMID 34199813]
- UBC+UBE2N complex activates XIAP [SIGNOR; PMID 34199813]
- UBC+UBE2NL complex activates XIAP [SIGNOR; PMID 34199813]
- UBC+UBE2Q1 complex activates XIAP [SIGNOR; PMID 34199813]
- UBC+UBE2Q2 complex activates XIAP [SIGNOR; PMID 34199813]
- UBC+UBE2R2 complex activates XIAP [SIGNOR; PMID 34199813]
- UBC+UBE2S complex activates XIAP [SIGNOR; PMID 34199813]
- UBC+UBE2T complex activates XIAP [SIGNOR; PMID 34199813]
- UBC+UBE2U complex activates XIAP [SIGNOR; PMID 34199813]
- UBC+UBE2V1 complex activates XIAP [SIGNOR; PMID 34199813]
- UBC+UBE2V2 complex activates XIAP [SIGNOR; PMID 34199813]
- UBC+UBE2W complex activates XIAP [SIGNOR; PMID 34199813]
- UBC+UBE2Z complex activates XIAP [SIGNOR; PMID 34199813]
- Signalling regulators without a cited paper, each activates XIAP: ELK1, HGF, NFKB2, RELA, TP53 [Wang]; ITGA1 [Cui2007, Wang]
- Signalling regulators without a cited paper, each inhibits XIAP: HNRNPA1 [Wang]
- Signalling regulators without a cited paper, each acts on XIAP: PDK1 [HPRD, PhosphoSite, phosphoELM]
- NFKB1 complex induces transcription of XIAP [ExTRI, TRRUST; PMID 10807933, 14739605, 15041463, 15756023, 16157589, 16453001, 17463171, 18223231, 18566231, 18761050, 18978816, 22318685, 24566868]
- NFKB1+NFKB2 complex induces transcription of XIAP [ExTRI, TRRUST; PMID 10807933, 14739605, 15041463, 15756023, 16157589, 16453001, 17463171, 18223231, 18566231, 18761050, 18978816, 22318685, 24566868]
- NFKB1+REL complex induces transcription of XIAP [ExTRI, TRRUST; PMID 10807933, 14739605, 15041463, 15756023, 16157589, 16453001, 17463171, 18223231, 18566231, 18761050, 18978816, 22318685, 24566868]
- NFKB1+RELA complex induces transcription of XIAP [ExTRI, TRRUST; PMID 10807933, 14739605, 15041463, 15756023, 16157589, 16453001, 17463171, 18223231, 18566231, 18761050, 18978816, 22318685, 24566868]
- NFKB1+RELB complex induces transcription of XIAP [ExTRI, TRRUST; PMID 10807933, 14739605, 15041463, 15756023, 16157589, 16453001, 17463171, 18223231, 18566231, 18761050, 18978816, 22318685, 24566868]
- NFKB2 complex induces transcription of XIAP [ExTRI, TRRUST; PMID 10807933, 14739605, 15041463, 15756023, 16157589, 16453001, 17463171, 18223231, 18566231, 18761050, 18978816, 22318685, 24566868]
- NFKB2+REL complex induces transcription of XIAP [ExTRI, TRRUST; PMID 10807933, 14739605, 15041463, 15756023, 16157589, 16453001, 17463171, 18223231, 18566231, 18761050, 18978816, 22318685, 24566868]
- NFKB2+RELA complex induces transcription of XIAP [ExTRI, TRRUST; PMID 10807933, 14739605, 15041463, 15756023, 16157589, 16453001, 17463171, 18223231, 18566231, 18761050, 18978816, 22318685, 24566868]
- NFKB2+RELB complex induces transcription of XIAP [ExTRI, TRRUST; PMID 10807933, 14739605, 15041463, 15756023, 16157589, 16453001, 17463171, 18223231, 18566231, 18761050, 18978816, 22318685, 24566868]
- REL complex induces transcription of XIAP [ExTRI, TRRUST; PMID 10807933, 14739605, 15041463, 15756023, 16157589, 16453001, 17463171, 18223231, 18566231, 18761050, 18978816, 22318685, 24566868]
- RELA complex induces transcription of XIAP [ExTRI, TRRUST; PMID 10807933, 14739605, 15041463, 15756023, 16157589, 16453001, 17463171, 18223231, 18566231, 18761050, 18978816, 22318685, 24566868]
- RELA+RELB complex induces transcription of XIAP [ExTRI, TRRUST; PMID 10807933, 14739605, 15041463, 15756023, 16157589, 16453001, 17463171, 18223231, 18566231, 18761050, 18978816, 22318685, 24566868]
- RELB complex induces transcription of XIAP [ExTRI, TRRUST; PMID 10807933, 14739605, 15041463, 15756023, 16157589, 16453001, 17463171, 18223231, 18566231, 18761050, 18978816, 22318685, 24566868]
- REL+RELA complex induces transcription of XIAP [ExTRI, TRRUST; PMID 10807933, 14739605, 15041463, 15756023, 16157589, 16453001, 17463171, 18223231, 18566231, 18761050, 18978816, 22318685, 24566868]
- REL+RELB complex induces transcription of XIAP [ExTRI, TRRUST; PMID 10807933, 14739605, 15041463, 15756023, 16157589, 16453001, 17463171, 18223231, 18566231, 18761050, 18978816, 22318685, 24566868]
- NFKB1 (Nuclear factor NF-kappa-B p105 subunit) activates (majority of sources) or inhibits XIAP [KEGG, TRRUST, DoRothEA confidence A; PMID 14739605, 15041463, 15756023, 16157589, 16453001, 18223231, 18566231, 18761050, 18978816]
- RELA (Transcription factor p65) activates (majority of sources) or inhibits XIAP [KEGG, TRRUST, DoRothEA confidence A; PMID 14739605, 15041463, 15756023, 16157589, 16453001, 18223231, 18566231, 18761050, 18978816]
- AR (Androgen receptor) represses transcription of XIAP [TRRUST, DoRothEA confidence D; PMID 20589722]
- GLI2 (Transcription activator GLI2) induces transcription of XIAP [Pavlidis2021; PMID 21483830]
- MAZ (Myc-associated zinc finger protein) induces transcription of XIAP [GOA; PMID 25487955]
- SP1 (Transcription factor Sp1) induces transcription of XIAP [ARACNe-GTEx, ExTRI, TRRUST, DoRothEA confidence A; PMID 17121920]
- SSB (Lupus La protein) regulates transcription of XIAP [TRRUST; PMID 10848591]
- YY1 (Transcriptional repressor protein YY1) induces transcription of XIAP [ORegAnno, DoRothEA confidence D; PMID 22951020]
- Transcription factors without a cited paper, each induces transcription of XIAP: E2F1 [KEGG, KEGG-MEDICUS]
- hsa-miR-200c targets the mRNA of XIAP [miRTarBase, ncRDeathDB; PMID 21993663, 25985365, 24821285]
- hsa-miR-23a-3p targets the mRNA of XIAP [miRTarBase, ncRDeathDB; PMID 26439986, 21709246, 22653319]
- hsa-miR-23a* targets the mRNA of XIAP [ncRDeathDB; PMID 21709246, 22653319]
- hsa-miR-34a targets the mRNA of XIAP [ncRDeathDB; PMID 22161761, 23948100]
- hsa-miR-34a* targets the mRNA of XIAP [miRTarBase, ncRDeathDB; PMID 22161761, 23948100]
- hsa-miR-130a targets the mRNA of XIAP [miRTarBase; PMID 24145606]
- hsa-miR-181a-5p targets the mRNA of XIAP [miRTarBase; PMID 22610076]
- hsa-miR-181b-5p targets the mRNA of XIAP [miRTarBase; PMID 22610076]
- hsa-miR-189;hsa-miR-24-1* targets the mRNA of XIAP [ncRDeathDB; PMID 22733138]
- hsa-miR-192* targets the mRNA of XIAP [ncRDeathDB; PMID 25444916]
- hsa-miR-192-5p targets the mRNA of XIAP [miRTarBase, ncRDeathDB; PMID 25444916]
- hsa-miR-200b-3p targets the mRNA of XIAP [miRTarBase; PMID 21993663]
- hsa-miR-200c-5p targets the mRNA of XIAP [ncRDeathDB; PMID 24821285]
- hsa-miR-215-5p targets the mRNA of XIAP [miRTarBase; PMID 25444916]
- hsa-miR-216a-3p targets the mRNA of XIAP [ncRDeathDB; PMID 25220761]
- hsa-miR-216a-5p targets the mRNA of XIAP [ncRDeathDB; PMID 25220761]
- hsa-miR-24-2* targets the mRNA of XIAP [ncRDeathDB; PMID 22733138]
- hsa-miR-24-3p targets the mRNA of XIAP [miRTarBase, ncRDeathDB; PMID 22733138]
- hsa-miR-33b targets the mRNA of XIAP [miRTarBase; PMID 27456358]
- hsa-miR-429 targets the mRNA of XIAP [miRTarBase; PMID 21993663]
- hsa-miR-4782-3p targets the mRNA of XIAP [miRTarBase; PMID 24556800]
- hsa-miR-4802-3p targets the mRNA of XIAP [ncRDeathDB; PMID 25462332]
- hsa-miR-513a-5p targets the mRNA of XIAP [ncRDeathDB; PMID 22504158]
- hsa-miR-519d-3p targets the mRNA of XIAP [ncRDeathDB; PMID 24790458]
- hsa-miR-519d-5p targets the mRNA of XIAP [ncRDeathDB; PMID 24790458]
- hsa-miR-618 targets the mRNA of XIAP [ncRDeathDB; PMID 25145559]
- hsa-miR-641 targets the mRNA of XIAP [miRTarBase; PMID 33907579]
- hsa-miR-7-1* targets the mRNA of XIAP [ncRDeathDB; PMID 23742934]
- hsa-miR-7-2-3p targets the mRNA of XIAP [ncRDeathDB; PMID 23742934]
- hsa-miR-7-5p targets the mRNA of XIAP [miRTarBase, ncRDeathDB; PMID 23742934]
- Small molecules without a cited paper, each acts on XIAP: 104741, 20279, 3009, 31703, 36462, 387447, 444795, 5291, 6253, 657237 [CancerDrugsDB]
- Phosphorylation at Ser40 by CDK1 [PhosphoSite, Sparser; PMID 27927753]
- Phosphorylation at Ser87 by AKT1 [HPRD, KEA, PhosphoSite, SIGNOR, dbPTM, phosphoELM; PMID 14645242, 17698078]; AKT2 [HPRD, KEA, PhosphoSite, SIGNOR, phosphoELM; PMID 14645242]; PRKCE [PhosphoSite]; PDK1 [HPRD, PhosphoSite, phosphoELM]
- Phosphorylation at Thr180 by GSK3B [PhosphoSite, SIGNOR; PMID 29678905]
- Phosphorylation at Ser430 by TBK1 [PhosphoSite]; IKBKE [PhosphoSite]
- Binding partners, no direction known: BIRC2 [Cui2007, HINT, InnateDB, Wang; PMID 17069460, 33961781]; CASP10 [HINT, InnateDB; PMID 25910212, 25416956]; CHEK1 [Cui2007, HPRD, InnateDB, LMPID; PMID 14759516]; CKS1B [HuRI, IntAct; PMID 25416956, 31515488, 32296183]; DYNLL2 [HINT, HPRD, IntAct, SPIKE; PMID 33961781, 35271311, 16189514, 31515488]; E2F1 [BioGRID, InnateDB; PMID 25216527, 21653699]; ERCC3 [InnateDB, IntAct; PMID 25416956, 31515488]; GSPT1 [BioGRID, HINT, HPRD, InnateDB, SPIKE; PMID 26172506, 12865429, 16713569]; HTRA3 [HINT, IntAct; PMID 28642151, 31260151, 31470122]; HTRA4 [HINT, InnateDB, IntAct; PMID 15201285, 31036715, 31470122]; INPP5D [InnateDB, Lit-BM-17; PMID 22815893]; LONRF1 [InnateDB, IntAct; PMID 25416956, 31515488, 32296183]; MAGED1 [HPRD, Lit-BM-17, SPIKE; PMID 11546791, 24947323, 16713569]; NEK6 [InnateDB, IntAct; PMID 25416956, 31515488]; NOD2 [HINT, InnateDB; PMID 19667203, 23818254]; NOTCH1 [HPRD, IntAct, SPIKE; PMID 17318174]; NTAQ1 [HPRD, IntAct, SPIKE; PMID 16189514, 27107012, 31515488, 17145710]; PPIH [HuRI, IntAct; PMID 27107012, 32296183]; RBP3 [KEGG]; RFC5 [HuRI, InnateDB, IntAct; PMID 25416956, 29892012, 31515488, 32296183]; SIVA1 [InnateDB, Lit-BM-17; PMID 19584092, 22343716]; SSX2IP [InnateDB, IntAct; PMID 25416956, 31515488]; TRAF6 [HINT, HPRD, InnateDB, Lit-BM-17, SPIKE; PMID 12048196, 22493164, 25241761, 16189514]; UBB [HINT, HPRD; PMID 15218035, 29053960, 36243803]; UBC [BioGRID, HINT, IntAct, Lit-BM-17, SPIKE; PMID 22194841, 17318174, 18931663, 23259674]; UBE2D1 [BioGRID, HINT, HuRI, InnateDB, IntAct, Lit-BM-17, SPIKE; PMID 17318174, 15218035, 15300255, 15749826, 21113135, 22304967, 22825849, 24975362, 29678905, 19549727, 32296183, 12525502]; UBE2D2 [HINT, Lit-BM-17, SPIKE; PMID 11724934, 21113135, 23259674, 25801170, 27569044, 29020630, 12525502, 19549727]; UBE2D3 [HINT, InnateDB, Lit-BM-17, SPIKE; PMID 15200957, 21113135, 22185822, 23818254, 32994395, 15749826, 12525502, 19549727]; UBE2E1 [HINT, Lit-BM-17, SPIKE; PMID 21113135, 19549727]; UBE2V1 [HINT, IntAct, Lit-BM-17, SPIKE; PMID 25260751, 19549727]
- Binding partners, no direction known: UBE2W [HINT, Lit-BM-17; PMID 21113135, 19549727]; VPS37C [HuRI, InnateDB, IntAct; PMID 25416956, 31515488, 32296183]; XIAP [BioGRID, HINT, HPRD, InnateDB, IntAct, Lit-BM-17; PMID 25619915, 27865841, 32788347, 11175744, 11724934, 11927604, 12048196, 14576775, 16338389, 17336535, 17560374, 17698078, 18570872, 18851976, 18992220, 19273858, 19393243, 19492850, 21113135, 22825849, 23166698, 23259674, 23298277, 23999295, 24093940, 24975362, 25695766, 25801170, 29053960, 29695633, 30055105, 30091600, 31011505, 34247143, 36243803, 37262387, 16189514, 15078891, 27107012, 31515488, 11602612, 19549727]

Intercellular roles and location: intracellular, receptor
SIGNOR pathways: Death Receptor Signaling; Inhibition of Apoptosis; Parkinson
NetPath pathways: Tumor necrosis factor (TNF) alpha